ARFGAP1 (Homo sapiens): relations recorded in Comparative Toxicogenomics Database
Gene-to-gene relations here were derived automatically, often by joining two papers through a shared chemical. They need not mean that one gene acts on the other.

ARFGAP1 has its expression controlled by TGFB1 [PMID 30165855].
ARFGAP1 has its state changed by OGA.
ARFGAP1 is affected by 17beta-estradiol [PMID 30165855]; 2-methylcholine [PMID 21179406]; 4,4'-sulfonyldiphenol [PMID 34186270]; 5-fluorouracil [PMID 15331170]; Bisphenol B [PMID 34186270]; FR900359 [PMID 37730182]; aristolochic acid A [PMID 33212167]; bisphenol A [PMID 25181051, 30903817, 33670352, 34186270, 34947998]; bisphenol F [PMID 34186270]; bortezomib [PMID 20977926]; butan-1-ol [PMID 29432896]; caffeine [PMID 35688186]; coumarin [PMID 35688186]; cyclosporin A [PMID 25562108]; doxorubicin [PMID 29803840]; enzyme inhibitor [PMID 23301498]; ivermectin [PMID 32959892]; ozone [PMID 35430440]; perfluorooctanoic acid [PMID 26879310]; quercetin [PMID 35688186]; valproic acid [PMID 29154799].